2,2'-azobis(2-amidinopropane)
Rattus norvegicus, Comparative Toxicogenomics Database, MeSH C046728

2,2'-azobis(2-amidinopropane) results in decreased activity of protein:
- Sod2 (PMID 19665455)

Interactions in context:
- salicyl alcohol inhibits the reaction [2,2'-azobis(2-amidinopropane) results in decreased activity of SOD2 protein] (PMID 19665455)

Effects on cell and tissue processes:
- 2,2'-azobis(2-amidinopropane) results in increased cell death, in Basophils, Cell Line, Tumor (PMID 8670223)
- Buthionine Sulfoximine inhibits the reaction [GPX4 protein inhibits the reaction [2,2'-azobis(2-amidinopropane) results in increased cell death]], in Basophils, Cell Line, Tumor (PMID 8670223)
- GPX4 protein inhibits the reaction [2,2'-azobis(2-amidinopropane) results in increased cell death], in Basophils, Cell Line, Tumor (PMID 8670223)
- 2,2'-azobis(2-amidinopropane) results in increased lipid oxidation, in Brain, Subcellular Fractions (PMID 26785345)
- 2,2'-azobis(2-amidinopropane) results in increased lipid oxidation, in Liver, Subcellular Fractions (PMID 26785345)
- [2,2'-azobis(2-amidinopropane) results in increased lipid oxidation] which results in increased abundance of Thiobarbituric Acid Reactive Substances, in Brain, Subcellular Fractions (PMID 26785345)
- [2,2'-azobis(2-amidinopropane) results in increased lipid oxidation] which results in increased abundance of Thiobarbituric Acid Reactive Substances, in Liver, Subcellular Fractions (PMID 26785345)
- Plant Extracts inhibits the reaction [2,2'-azobis(2-amidinopropane) results in increased lipid oxidation], in Brain, Subcellular Fractions (PMID 26785345)
- Plant Extracts inhibits the reaction [2,2'-azobis(2-amidinopropane) results in increased lipid oxidation], in Liver, Subcellular Fractions (PMID 26785345)
- Plant Extracts inhibits the reaction [[2,2'-azobis(2-amidinopropane) results in increased lipid oxidation] which results in increased abundance of Thiobarbituric Acid Reactive Substances], in Brain, Subcellular Fractions (PMID 26785345)
- Plant Extracts inhibits the reaction [[2,2'-azobis(2-amidinopropane) results in increased lipid oxidation] which results in increased abundance of Thiobarbituric Acid Reactive Substances], in Liver, Subcellular Fractions (PMID 26785345)
- 2,2'-azobis(2-amidinopropane) results in increased membrane lipid catabolic process, in Erythrocytes, Cell Membrane (PMID 1991336)
- Propylthiouracil inhibits the reaction [2,2'-azobis(2-amidinopropane) results in increased membrane lipid catabolic process], in Erythrocytes, Cell Membrane (PMID 1991336)
- 2,2'-azobis(2-amidinopropane) results in increased positive regulation of reactive oxygen species biosynthetic process, in Brain, Subcellular Fractions (PMID 26785345)
- 2,2'-azobis(2-amidinopropane) results in increased positive regulation of reactive oxygen species biosynthetic process, in Liver, Subcellular Fractions (PMID 26785345)
- Gallic Acid inhibits the reaction [2,2'-azobis(2-amidinopropane) results in increased positive regulation of reactive oxygen species biosynthetic process], in Brain, Subcellular Fractions (PMID 26785345)
- Gallic Acid inhibits the reaction [2,2'-azobis(2-amidinopropane) results in increased positive regulation of reactive oxygen species biosynthetic process], in Liver, Subcellular Fractions (PMID 26785345)
- Plant Extracts inhibits the reaction [2,2'-azobis(2-amidinopropane) results in increased positive regulation of reactive oxygen species biosynthetic process], in Brain, Subcellular Fractions (PMID 26785345)
- Plant Extracts inhibits the reaction [2,2'-azobis(2-amidinopropane) results in increased positive regulation of reactive oxygen species biosynthetic process], in Liver, Subcellular Fractions (PMID 26785345)
- 2,2'-azobis(2-amidinopropane) results in increased protein oxidation, in Brain, Subcellular Fractions (PMID 26785345)
- 2,2'-azobis(2-amidinopropane) results in increased protein oxidation, in Liver, Subcellular Fractions (PMID 26785345)
- Gallic Acid inhibits the reaction [2,2'-azobis(2-amidinopropane) results in increased protein oxidation], in Brain, Subcellular Fractions (PMID 26785345)
- Gallic Acid inhibits the reaction [2,2'-azobis(2-amidinopropane) results in increased protein oxidation], in Liver, Subcellular Fractions (PMID 26785345)
- Plant Extracts inhibits the reaction [2,2'-azobis(2-amidinopropane) results in increased protein oxidation], in Brain, Subcellular Fractions (PMID 26785345)
- Plant Extracts inhibits the reaction [2,2'-azobis(2-amidinopropane) results in increased protein oxidation], in Liver, Subcellular Fractions (PMID 26785345)
- 2,2'-azobis(2-amidinopropane) results in increased response to oxidative stress, in Basophils, Cell Line, Tumor (PMID 8670223)
- Buthionine Sulfoximine inhibits the reaction [GPX4 protein inhibits the reaction [2,2'-azobis(2-amidinopropane) results in increased response to oxidative stress]], in Basophils, Cell Line, Tumor (PMID 8670223)
- GPX4 protein inhibits the reaction [2,2'-azobis(2-amidinopropane) results in increased response to oxidative stress], in Basophils, Cell Line, Tumor (PMID 8670223)
